Propafenone Action Pathway (SMP0126275)

Organism: Homo sapiens
Category: Metabolite Pathway / Drug Action

Proteins
Voltage-dependent P/Q-type calcium channel subunit alpha-1A (CACNA1A, O00555); Voltage-dependent L-type calcium channel subunit beta-1 (CACNB1, Q02641); Voltage-dependent calcium channel subunit alpha-2/delta-2 (CACNA2D2, Q9NY47); Ryanodine receptor 2 (RYR2, Q92736); Tropomyosin alpha-1 chain (TPM1, P09493); Tropomyosin beta chain (TPM2, P07951); Sodium channel protein type 5 subunit alpha (SCN5A, Q14524); Potassium voltage-gated channel subfamily D member 3 (KCND3, Q9UK17); Kv channel-interacting protein 2 (KCNIP2, Q9NS61); Potassium voltage-gated channel subfamily E member 2 (KCNE2, Q9Y6J6); Potassium voltage-gated channel subfamily H member 2 (KCNH2, Q12809); Putative Dol-P-Glc:Glc(2)Man(9)GlcNAc(2)-PP-Dol alpha-1,2-glucosyltransferase (ALG10B, Q5I7T1); Potassium voltage-gated channel subfamily KQT member 1 (KCNQ1, P51787); Potassium voltage-gated channel subfamily E member 1 (KCNE1, P15382); ATP-binding cassette sub-family C member 8 (ABCC8, Q09428); ATP-sensitive inward rectifier potassium channel 8 (KCNJ8, Q15842); ATP-sensitive inward rectifier potassium channel 11 (KCNJ11, Q14654); ATP-binding cassette sub-family C member 9 (ABCC9, O60706); Inward rectifier potassium channel 2 (KCNJ2, P63252); Inward rectifier potassium channel 4 (KCNJ4, P48050); Potassium voltage-gated channel subfamily A member 5 (KCNA5, P22460); Disks large homolog 1 (DLG1, Q12959); G protein-activated inward rectifier potassium channel 1 (KCNJ3, P48549); G protein-activated inward rectifier potassium channel 4 (KCNJ5, P48544); Potassium channel subfamily K member 1 (KCNK1, O00180); Potassium/sodium hyperpolarization-activated cyclic nucleotide-gated channel 4 (HCN4, Q9Y3Q4); Voltage-dependent T-type calcium channel subunit alpha-1H (CACNA1H, O95180); Voltage-dependent T-type calcium channel subunit alpha-1G (CACNA1G, O43497); cAMP-dependent protein kinase catalytic subunit alpha (PRKACA, P17612); cAMP-dependent protein kinase type I-alpha regulatory subunit (PRKAR1A, P10644)

Compounds and other labels in the diagram
Calcium; Potassium; Propafenone; Sodium; Troponin

Description
Propafenone is a Class 1C antiarrhythmic agent used in the management of paroxysmal atrial fibrillation/flutter and ventricular arrhythmias. It can be found under the brand name Rhythmol. Used to prolong the time to recurrence of paroxysmal atrial fibrillation/flutter (PAF) associated with disabling symptoms in patients without structural heart disease. Also used for the treatment of life-threatening documented ventricular arrhythmias, such as sustained ventricular tachycardia. The electrophysiological effect of propafenone manifests itself in a reduction of upstroke velocity (Phase 0) of the monophasic action potential. In Purkinje fibers, and to a lesser extent myocardial fibers, propafenone reduces the fast inward current carried by sodium ions, which is responsible for the drugs antiarrhythmic actions. Diastolic excitability threshold is increased and effective refractory period prolonged. Propafenone reduces spontaneous automaticity and depresses triggered activity. At very high concentrations in vitro, propafenone can inhibit the slow inward current carried by calcium but this calcium antagonist effect probably does not contribute to antiarrhythmic efficacy. Propafenone is administered as an oral tablet. Some side effects of using propafenone may include dizziness, dry mouth, headache, and nausea.

References
PMID 29126136, PMID 37000581, PMID 15046072, PMID 8809036, PMID 11159936, PMID 21349352, PMID 23280837, PMID 28895081, PMID 11287421, PMID 10676964, PMID 11263977, PMID 11034315, PMID 11101505, PMID 15368194, PMID 19412172, PMID 8159766, PMID 9600240